Receptor: Fgfrl1
Organism: Mus musculus
Protein name: Fibroblast growth factor receptor-like 1

Ligands in cell-cell communication lists:
Fgf2 (Fibroblast growth factor 2): listed by Baccin 2020, Cain 2020, CellTalkDB, ConnectomeDB2025, LIANA mouse consensus, NicheNet v1, OmniPath ligrecextra, Skelly 2018, Yuzwa 2016; inferred from the human pair; predicted; Cytokine; secreted ligand; curators' verdict: not expressed; PMID 11418238
Fgf1 (Fibroblast growth factor 1): listed by Cain 2020, LIANA mouse consensus, OmniPath ligrecextra, Skelly 2018; PMID 32196115
Fgf8 (Fibroblast growth factor 8): listed by CellTalkDB, ConnectomeDB2025, LIANA mouse consensus, NicheNet v1; inferred from the human pair; predicted; PMID 23112089, 19920134, 19715689
Fgf10 (Fibroblast growth factor 10): listed by ConnectomeDB2025, LIANA mouse consensus, NicheNet v1; inferred from the human pair; predicted; PMID 19920134
Fgf22 (Fibroblast growth factor 22): listed by ConnectomeDB2025, LIANA mouse consensus, NicheNet v1; inferred from the human pair; predicted; PMID 19920134
Fgf3 (Fibroblast growth factor 3): listed by ConnectomeDB2025, LIANA mouse consensus, NicheNet v1; inferred from the human pair; predicted; PMID 19920134
Fgf4 (Fibroblast growth factor 4): listed by ConnectomeDB2025, LIANA mouse consensus, NicheNet v1; inferred from the human pair; predicted; PMID 19920134
Nr0b2 (Nuclear receptor subfamily 0 group B member 2): listed by LIANA mouse consensus